Dimethylformamide
Rattus norvegicus, Comparative Toxicogenomics Database, MeSH D004126

Dimethylformamide results in decreased expression of mRNA:
- Abcb1b, Gsr (PMID 12883083)

Dimethylformamide affects the expression of mRNA:
- Nefh (PMID 22954530)

Interactions in context:
- [Dimethylformamide co-treated with Carbon Tetrachloride] results in decreased expression of BCL2L1 protein (PMID 20097184)
- [Dimethylformamide co-treated with Carbon Tetrachloride] results in increased activity of CASP3 protein (PMID 20097184)
- CYP2E1 protein affects the metabolism of Dimethylformamide (PMID 15772367)
- [Dimethylformamide co-treated with Carbon Tetrachloride] results in increased expression of DDIT3 mRNA (PMID 20097184)
- [Dimethylformamide co-treated with Carbon Tetrachloride] results in increased expression of EIF2AK3 protein modified form (PMID 20097184)
- [Dimethylformamide co-treated with Carbon Tetrachloride] results in increased expression of HSP90B1 protein (PMID 20097184)
- [Dimethylformamide co-treated with Carbon Tetrachloride] results in increased expression of HSPA5 mRNA (PMID 20097184)
- [Dimethylformamide co-treated with Carbon Tetrachloride] results in increased expression of HSPA5 protein (PMID 20097184)
- [Dimethylformamide co-treated with Carbon Tetrachloride] results in increased cleavage of PARP1 protein (PMID 20097184)

Effects on cell and tissue processes:
- Dimethylformamide results in increased bile acid secretion, in Serum (PMID 28321050)
- Dimethylformamide affects cholesterol homeostasis, in Serum (PMID 28321050)
- [Dimethylformamide affects cholesterol homeostasis] which results in decreased abundance of Cholesterol, in Serum (PMID 28321050)
- Dimethylformamide affects formation of structure involved in a symbiotic process, in Gastrointestinal Tract (PMID 28321050)
- Dimethylformamide results in decreased positive regulation of multicellular organism growth (PMID 28321050)
